Peptidoglycan biosynthesis in Nitrosospira multiformis (strain ATCC 25196 / NCIMB 11849 / C 71)

Class: Cell wall biogenesis

Member: D-alanine--D-alanine ligase, gene ddl (Nmul_A2491), UniProt Q2Y641, EC 6.3.2.4
  2 D-alanine + ATP = D-alanyl-D-alanine + ADP + phosphate + H(+) [RHEA:11224]
  Cofactors: Mg(2+), Mn(2+)
  Location: Cytoplasm
  Function: Cell wall formation.
  Evidence for the pathway: by sequence model
Member: Phospho-N-acetylmuramoyl-pentapeptide-transferase, gene mraY (Nmul_A2497), UniProt Q2Y635, EC 2.7.8.13
  UDP-N-acetyl-alpha-D-muramoyl-L-alanyl-gamma-D-glutamyl-meso-2,6-diaminopimeloyl-D-alanyl-D-alanine + di-trans,octa-cis-undecaprenyl phosphate = di-trans,octa-cis-undecaprenyl diphospho-N-acetyl-alpha-D-muramoyl-L-alanyl-D-glutamyl-meso-2,6-diaminopimeloyl-D-alanyl-D-alanine + UMP [RHEA:28386]
  Cofactors: Mg(2+)
  Location: Cell inner membrane; Multi-pass membrane protein
  Function: Catalyzes the initial step of the lipid cycle reactions in the biosynthesis of the cell wall peptidoglycan: transfers peptidoglycan precursor phospho-MurNAc-pentapeptide from UDP-MurNAc-pentapeptide onto the lipid carrier undecaprenyl phosphate, yielding undecaprenyl-pyrophosphoryl-MurNAc-pentapeptide, known as lipid I.
  Evidence for the pathway: by sequence model
Member: Biosynthetic peptidoglycan transglycosylase, gene mtgA (Nmul_A0539), UniProt Q2YBM4, EC 2.4.99.28
  [GlcNAc-(1->4)-Mur2Ac(oyl-L-Ala-gamma-D-Glu-L-Lys-D-Ala-D-Ala)](n)-di-trans,octa-cis-undecaprenyl diphosphate + beta-D-GlcNAc-(1->4)-Mur2Ac(oyl-L-Ala-gamma-D-Glu-L-Lys-D-Ala-D-Ala)-di-trans,octa-cis-undecaprenyl diphosphate = [GlcNAc-(1->4)-Mur2Ac(oyl-L-Ala-gamma-D-Glu-L-Lys-D-Ala-D-Ala)](n+1)-di-trans,octa-cis-undecaprenyl diphosphate + di-trans,octa-cis-undecaprenyl diphosphate + H(+) [RHEA:23708]
  Location: Cell inner membrane; Single-pass membrane protein
  Evidence for the pathway: by sequence model
Member: UDP-N-acetylglucosamine 1-carboxyvinyltransferase, gene murA (Nmul_A0886), UniProt Q2YAN2, EC 2.5.1.7
  phosphoenolpyruvate + UDP-N-acetyl-alpha-D-glucosamine = UDP-N-acetyl-3-O-(1-carboxyvinyl)-alpha-D-glucosamine + phosphate [RHEA:18681]
  Location: Cytoplasm
  Evidence for the pathway: by sequence model
Member: UDP-N-acetylenolpyruvoylglucosamine reductase, gene murB (Nmul_A2492), UniProt Q2Y640, EC 1.3.1.98
  UDP-N-acetyl-alpha-D-muramate + NADP(+) = UDP-N-acetyl-3-O-(1-carboxyvinyl)-alpha-D-glucosamine + NADPH + H(+) [RHEA:12248]
  Cofactors: FAD
  Location: Cytoplasm
  Function: Cell wall formation.
  Evidence for the pathway: by sequence model
Member: UDP-N-acetylmuramate--L-alanine ligase, gene murC (Nmul_A2493), UniProt Q2Y639, EC 6.3.2.8
  UDP-N-acetyl-alpha-D-muramate + L-alanine + ATP = UDP-N-acetyl-alpha-D-muramoyl-L-alanine + ADP + phosphate + H(+) [RHEA:23372]
  Location: Cytoplasm
  Function: Cell wall formation.
  Evidence for the pathway: by sequence model
Member: UDP-N-acetylmuramoylalanine--D-glutamate ligase, gene murD (Nmul_A2496), UniProt Q2Y636, EC 6.3.2.9
  UDP-N-acetyl-alpha-D-muramoyl-L-alanine + D-glutamate + ATP = UDP-N-acetyl-alpha-D-muramoyl-L-alanyl-D-glutamate + ADP + phosphate + H(+) [RHEA:16429]
  Location: Cytoplasm
  Evidence for the pathway: by sequence model
Member: UDP-N-acetylglucosamine--N-acetylmuramyl-(pentapeptide) pyrophosphoryl-undecaprenol N-acetylglucosamine transferase, gene murG (Nmul_A2494), UniProt Q2Y638, EC 2.4.1.227
  di-trans,octa-cis-undecaprenyl diphospho-N-acetyl-alpha-D-muramoyl-L-alanyl-D-glutamyl-meso-2,6-diaminopimeloyl-D-alanyl-D-alanine + UDP-N-acetyl-alpha-D-glucosamine = di-trans,octa-cis-undecaprenyl diphospho-[N-acetyl-alpha-D-glucosaminyl-(1->4)]-N-acetyl-alpha-D-muramoyl-L-alanyl-D-glutamyl-meso-2,6-diaminopimeloyl-D-alanyl-D-alanine + UDP + H(+) [RHEA:31227]
  Location: Cell inner membrane; Peripheral membrane protein; Cytoplasmic side
  Evidence for the pathway: by sequence model
